AGMO, alkylglycerol monooxygenase (Macaca mulatta)

Lipid-related gene in the LIPID MAPS Proteome Database (LMP013744). Gene ID 709963.

Synonyms: TMEM195;
Alternate names: alkylglycerol monooxygenase; transmembrane protein 195;
Map Location: chromosome:3